OptFlux repository model iTO977: Anaplerotic reactions
Organism: Saccharomyces cerevisiae S288C
7 reactions and 8 genes.

1. aconitase, mitochondrial (r109)
   2-Methylcitrate_C7H10O7 => methylisocitrate_C7H10O7  (mitochondrion)
   Genes: PDH1 [YPR002W]

2. Isocitrate lyase (ICL1), EC 4.1.3.1
   isocitrate_C6H8O7 => glyoxylate_C2H2O3 + succinate_C4H6O4  (cytoplasm)
   Genes: ICL1 [YER065C] or ICL2 [YPR006C]

3. Malate synthase 2, glyoxysomal (DAL7_1), EC 2.3.3.9
   glyoxylate_C2H2O3 + acetyl-CoA_C23H38N7O17P3S => malate_C4H6O5 + coenzyme A_C21H36N7O16P3S  (cytoplasm)

4. Fructose-1,6-bisphosphatase (FBP1), EC 3.1.3.11
   beta-D-fructofuranose 1,6-bisphosphate_C6H14O12P2 => phosphate_H3O4P + beta-D-fructofuranose 6-phosphate_C6H13O9P  (cytoplasm)
   Genes: FBP1 [YLR377C]

5. NAD-dependent malic enzyme, mitochondrial (MAE1), EC 1.1.1.38
   malate_C4H6O5 + NADP(+)_C21H28N7O17P3 => CO2_CO2 + pyruvate_C3H4O3 + NADPH_C21H30N7O17P3  (mitochondrion)
   Genes: MAE1 [YKL029C]

6. Pyruvate carboxylase 1 (PYC1), EC 6.4.1.1
   pyruvate_C3H4O3 + CO2_CO2 + ATP_C10H16N5O13P3 => oxaloacetate_C4H4O5 + phosphate_H3O4P + ADP_C10H15N5O10P2  (cytoplasm)
   Genes: PYC2 [YBR218C] or PYC1 [YGL062W]

7. Phosphoenolpyruvate carboxykinase [ATP] (PCK1), EC 4.1.1.49
   oxaloacetate_C4H4O5 + ATP_C10H16N5O13P3 => phosphoenolpyruvate_C3H5O6P + CO2_CO2 + ADP_C10H15N5O10P2  (cytoplasm)
   Genes: PCK1 [YKR097W]